Tunicamycin
Caenorhabditis elegans, Comparative Toxicogenomics Database, MeSH D014415

Effects on cell and tissue processes:
- Tunicamycin results in increased positive regulation of protein sumoylation, in Tissues (PMID 29348603)
